# BLH8 regulon

Organism: Arabidopsis thaliana
Source: ATRM (Arabidopsis Transcriptional Regulatory Map)

Activated targets (3):
- CAL (AT1G26310), K-box region and MADS-box transcription factor family protein: PMID 18298668
- AP1 (AT1G69120), K-box region and MADS-box transcription factor family protein: PMID 18298668, 15120075
- LFY (AT5G61850), floral meristem identity control protein LEAFY (LFY): PMID 18298668, 15120075, 19154317

Regulator gene: AT2G27990, BEL1-like homeodomain 8
